Relations of Homo sapiens ZEB2-AS1 in Comparative Toxicogenomics Database, through Pathway Commons

ZEB2-AS1 is affected by S-(1,2-dichlorovinyl)-L-cysteine [PMID 35811015]; lipopolysaccharide [PMID 35811015].